glyine--[glycyl-carrier protein] ligase
Rhea reaction RHEA:61696

Enzyme classification: EC 6.2.1.66, glyine--[glycyl-carrier protein] ligase
Equation: holo-[peptidyl-carrier protein] + glycine + ATP = glycyl-[peptidyl-carrier protein] + AMP + diphosphate
Participants:
- holo-[peptidyl-carrier protein]: GENERIC:11480; reactive part O-(pantetheine-4'-phosphoryl)-L-serine residue (CHEBI:64479)
- glycine [glycine zwitterion]: CHEBI:57305; formula C2H5NO2, charge 0; SMILES [NH3+]CC(=O)[O-]
- ATP [ATP(4−)]: CHEBI:30616; formula C10H12N5O13P3, charge -4; SMILES Nc1ncnc2c1ncn2[C@@H]1O[C@H](COP(=O)([O-])OP(=O)([O-])OP(=O)([O-])[O-])[C@@H](O)[C@H]1O
- glycyl-[peptidyl-carrier protein]: GENERIC:15909; reactive part O-(S-glycylpantetheine-4'-phosphoryl)-L-serine residue (CHEBI:144951)
- AMP [adenosine 5'-monophosphate(2−)]: CHEBI:456215; formula C10H12N5O7P, charge -2; SMILES Nc1ncnc2c1ncn2[C@@H]1O[C@H](COP(=O)([O-])[O-])[C@@H](O)[C@H]1O
- diphosphate [diphosphate(3−)]: CHEBI:33019; formula HO7P2, charge -3; SMILES O=P([O-])([O-])OP(=O)([O-])O
Reaction SMILES (left to right): *N[C@@H](COP(=O)([O-])OCC(C)(C)[C@@H](O)C(=O)NCCC(=O)NCCS)C(*)=O.[NH3+]CC(=O)[O-].NC1=NC=NC2=C1N=CN2[C@@H]1O[C@H](COP(=O)([O-])OP(=O)([O-])OP(=O)([O-])[O-])[C@@H](O)[C@H]1O>>*N[C@@H](COP(=O)([O-])OCC(C)(C)[C@@H](O)C(=O)NCCC(=O)NCCSC(=O)C[NH3+])C(*)=O.NC1=NC=NC2=C1N=CN2[C@@H]1O[C@H](COP(=O)([O-])[O-])[C@@H](O)[C@H]1O.O=P([O-])([O-])OP(=O)([O-])O
Status: approved, chemically balanced.
Cross-references: MetaCyc RXN-16726; MetaCyc RXN-19455; MetaCyc RXN-19459; MetaCyc RXN-21148; KEGG R12723
Comment: Multi-step reaction: RHEA:33407 and RHEA:61700

Enzymes curated in Swiss-Prot (2 proteins, 2 organisms):
- Bacillus subtilis (strain 168): dhbF, Dimodular nonribosomal peptide synthase (P45745; physiological direction left-to-right; experimental; PMID:11112781)
- Streptomyces lavendulae: sfmB, Nonribosomal peptide synthase SfmB (B0CN26; physiological direction left-to-right; experimental; PMID:17981978)

Literature: PMID:11112781, PMID:17981978
